Organism: Leptospira borgpetersenii serovar Hardjo-bovis (strain JB197)

Sub-pathway: 7,8-dihydroneopterin triphosphate from GTP
Step 1 of 1: GTP cyclohydrolase 1, gene folE (LBJ_2937), UniProt Q04P36, EC 3.5.4.16
  GTP + H2O = 7,8-dihydroneopterin 3'-triphosphate + formate + H(+) [RHEA:17473]
  Evidence for the pathway: by sequence model

Pathway: 7,8-dihydroneopterin triphosphate biosynthesis (cofactor biosynthesis) in Leptospira borgpetersenii serovar Hardjo-bovis (strain JB197).
